Regulon: CueR regulon
Organism: Shewanella sp MR-7
Source: RegPrecise 3
Regulator type: Transcription factor
Regulation mode: activator (repressor)
Size: 2 genes in 2 operons
Method: comparative genomics reconstruction; positions are relative to the first gene's start codon
Biological process: Copper resistance
Effector: Copper ion, (Cu+)
Regulator family: MerR
Regulator locus tag: Shewmr7_2655
Regulog: CueR - Shewanellaceae

Regulated operons:
- cueR. Site: AGTCTCCCATCACGGGAGAGT at -104 (score 6.5). Genes: cueR (Shewmr7_2655): Copper-responsive transcriptional regulator, MerR family.
- copA. Site: ACTCTCCCGTGATGGGAGACT at -65 (score 6.5). Genes: copA (Shewmr7_2654): Copper-translocating P-type ATPase (EC 3.6.3.4).
